E 64
Mus musculus, Comparative Toxicogenomics Database, MeSH C024974

Effects on cell and tissue processes:
- [E 64 co-treated with pepstatin] inhibits the reaction [Chloroquine results in decreased cellular metabolic process], in Skin, Cell Line, Tumor (PMID 31310755)
